Organism: Homo sapiens
EC: 2.5.1.151, 1.16.1.6
General function: Involved in cobalamin binding
Specific function: May be involved in the binding and intracellular trafficking of cobalamin (vitamin B12)

Associated metabolites
Cyanocobalamin (PMID 16843692, 17431913, 16714133, 16311595); Cobalt; Cobalamin; Hydroxocobalamin (PMID 17139284, 17016423, 16311595)

References
PMID 15489334, PMID 16710414, PMID 18669648, PMID 19690332, PMID 19413330, PMID 17974005, PMID 16311595

Protein: Methylmalonic aciduria and homocystinuria type C protein (gene MMACHC, UniProt Q9Y4U1, HMDBP10724, locus 1p34.1)